Possible Homo sapiens genes, matched automatically to the figure's text: TGFBR2, BMPR2, SMAD1, SMAD2, SMAD5, SMAD6, SMAD7, SMAD4
Possible Mus musculus genes, matched automatically to the figure's text: Tgfbr2, Bmpr2, Smad1, Smad2, Smad5, Smad6, Smad7, Smad4

Caption: Transforming growth factor (TGF)-beta signaling pathway. Canonical signaling by TGF-beta is typically thought of in terms of two opposing, but interconnected, signaling pathways. Ligands in the TGF-beta or BMP family bind to specific Ser/Thr kinase type I (such as ALK1 and ALK5) and type II receptors (such as TGFBR2 and BMPR2) on the cell surface. Activation leads to phosphorylation of either SMAD2/3 or SMAD1/5/8, the intracellular effectors of the TGF family. These activated SMADs form complexes with SMAD4 that accumulate in the nucleus, where they go on to regulate the expression of target genes., We propose that losartan has an effect on the canonical signaling cascade, independent of type I and type II TGF-beta receptors. It has been previously shown that angiotensin II type 1 receptor (AT1) blockade antagonizes AT1 receptor stimulation of TGF-beta, decreasing activation of SMAD2. The presented data suggest that activation of SMAD1/5/8 occurs after antagonism of the AT1 receptor with the use of losartan.
Paper: BMP signaling modulation attenuates cerebral arteriovenous malformation formation in a vertebrate model. Brian P Walcott. J Cereb Blood Flow Metab. 2014 Oct;34(10):1688-1694. PMC4269730, F5
Pathway figure: Transforming growth factor (TGF)-beta signaling pathway
